TSNAX (Homo sapiens): relations recorded in Comparative Toxicogenomics Database
This database curates links between chemicals and genes. Its gene-to-gene pairs are inferred by rule, often only because both genes are linked to the same chemical, so the cited papers may not show a direct effect.

TSNAX has its expression controlled by FGF2 [PMID 37664457]; INS [PMID 28628672].
TSNAX is affected by 3,3',4,4',5-pentachlorobiphenyl [PMID 19692669]; 3-isobutyl-1-methyl-7H-xanthine [PMID 28628672]; 4,4'-sulfonyldiphenol [PMID 34186270]; Copper [PMID 20931265]; acetylsalicylic acid [PMID 11906190]; bisphenol F [PMID 28628672, 31601247]; butanal [PMID 26079696]; cadmium atom [PMID 35301059]; crocidolite asbestos [PMID 29523930]; cyclosporin A [PMID 25562108]; dexamethasone [PMID 28628672]; dicrotophos [PMID 28302478]; fulvestrant [PMID 31601247]; indometacin [PMID 28628672]; ivermectin [PMID 32959892]; nickel atom [PMID 23195993]; ochratoxin A [PMID 29098329]; ribonucleotide; sulindac [PMID 11906190]; tetrahydropalmatine [PMID 20109541]; thiosemicarbazone [PMID 20931265].